RNPC3: innate immunity interactions
Curated in InnateDB. Organism: Homo sapiens.

- APP interacts with RNPC3 (physical association). protein array, PMID 21832049
- ZRSR2 interacts with RNPC3 (physical association). anti tag coimmunoprecipitation, epithelial cell, embryonic kidney cell line, PMID 26186194